Relations of Homo sapiens chloride in Recon X, through Pathway Commons
The pairs below are inferred automatically from reactions and complexes. Any citations are for those, not for the pair itself.

chloride is produced from hypochlorous acid [PMID 10753880].
chloride is used to produce hypochlorous acid [PMID 206633, 225142, 3032796, 7866270, 9348429, 10519157 and 12 more].
chloride reacts with hydrogen peroxide [PMID 206633, 225142, 3032796, 7866270, 9348429, 10519157 and 12 more].